MNXR204351: reaction in the MetaNetX namespace

Reaction: (S)-carnitine + hexadecanoyl-CoA = CoA + O-hexadecanoyl-(R)-carnitine
Mass and charge balanced.
Compounds:
- (S)-carnitine (MNXM1105736; chebi:11060), C7H15NO3, charge 0, SMILES C[N+](C)(C)C[C@@H](O)CC(=O)[O-]
- hexadecanoyl-CoA (MNXM1106160; chebi:57379), C37H62N7O17P3S, charge -4, SMILES CCCCCCCCCCCCCCCC(=O)SCCNC(=O)CCNC(=O)[C@H](O)C(C)(C)COP(=O)([O-])OP(=O)([O-])OC[C@H]1O[C@@H](N2C=NC3=C2N=CN=C3N)[C@H](O)[C@@H]1OP(=O)([O-])[O-]
- CoA (MNXM727276; chebi:57287), C21H32N7O16P3S, charge -4, SMILES CC(C)(COP(=O)([O-])OP(=O)([O-])OC[C@H]1O[C@@H](N2C=NC3=C2N=CN=C3N)[C@H](O)[C@@H]1OP(=O)([O-])[O-])[C@@H](O)C(=O)NCCC(=O)NCCS
- O-hexadecanoyl-(R)-carnitine (MNXM730425; chebi:17490), C23H45NO4, charge 0, SMILES CCCCCCCCCCCCCCCC(=O)O[C@H](CC(=O)[O-])C[N+](C)(C)C

The same reaction in each source database:
- VMH C160CPT1: L-Carnitine + Palmitoyl-CoA (n-C16:0CoA) => Coenzyme A + L-palmitoylcarnitine
- VMH C160CPT2: Coenzyme A + L-palmitoylcarnitine => L-Carnitine + Palmitoyl-CoA (n-C16:0CoA)
- VMH C160CPT2rbc: Coenzyme A + L-palmitoylcarnitine => L-Carnitine + Palmitoyl-CoA (n-C16:0CoA)
- VMH r0434: L-Carnitine + Palmitoyl-CoA (n-C16:0CoA) => Coenzyme A + L-palmitoylcarnitine
- VMH r0437: Palmitoyl-CoA (n-C16:0CoA) + L-Carnitine => Coenzyme A + L-palmitoylcarnitine
